Pathway: protein lipoylation via endogenous pathway
Organism: Leptospira interrogans serogroup Icterohaemorrhagiae serovar copenhageni (strain Fiocruz L1-130)

Class: Protein modification

Sub-pathway: protein N(6)-(lipoyl)lysine from octanoyl-[acyl-carrier-protein]
Step 1 of 2: Octanoyltransferase, gene lipB (LIC_12072), UniProt Q72QP1, EC 2.3.1.181
  octanoyl-[ACP] + L-lysyl-[protein] = N(6)-octanoyl-L-lysyl-[protein] + holo-[ACP] + H(+) [RHEA:17665]
  Location: Cytoplasm
  Function: Catalyzes the transfer of endogenously produced octanoic acid from octanoyl-acyl-carrier-protein onto the lipoyl domains of lipoate-dependent enzymes. Lipoyl-ACP can also act as a substrate although octanoyl-ACP is likely to be the physiological substrate.
  Evidence for the pathway: by sequence model
Step 2 of 2: Lipoyl synthase, gene lipA (LIC_11646), UniProt Q72RU2, EC 2.8.1.8
  [[Fe-S] cluster scaffold protein carrying a second [4Fe-4S](2+) cluster] + N(6)-octanoyl-L-lysyl-[protein] + 2 oxidized [2Fe-2S]-[ferredoxin] + 2 S-adenosyl-L-methionine + 4 H(+) = [[Fe-S] cluster scaffold protein] + N(6)-[(R)-dihydrolipoyl]-L-lysyl-[protein] + 4 Fe(3+) + 2 hydrogen sulfide + 2 5'-deoxyadenosine + 2 L-methionine + 2 reduced [2Fe-2S]-[ferredoxin] [RHEA:16585]
  Cofactors: [4Fe-4S] cluster
  Location: Cytoplasm
  Evidence for the pathway: by sequence model
